TEF (thyrotrophic embryonic factor)
Signalling relations curated in SPIKE. Organism: Homo sapiens.

Interacts with: FOSL2 (IP) [PMID 16189514]; BATF (IP) [PMID 16189514]; CEBPG (IP) [PMID 16189514]; HLF (IP) [PMID 16189514]; DDIT3 (IP) [PMID 16189514]